A biosynthetic gene cluster
Organism: Burkholderia gladioli (NCBI taxon 28095)
Biosynthetic class: NRPS, Type I; PKS
Locus: MH171092.1
Annotation: completeness unknown, quality questionable, entry retired (Duplicate of BGC0001646).

Assembly line
Modules named Unk have no recorded position, so they may be out of order or listed twice.
Module Unk01 on AXA20090.1 (NRPS type1): adenylation selecting glycine [Structure-based inference; Sequence-based prediction]
Module Unk02 on AXA20091.1 (NRPS type1): adenylation selecting glycine [Structure-based inference; Sequence-based prediction]

References: doi:10.1038/s41467-018-04955-6

This cluster makes lagriamide (MIBiG BGC0001946).

Compounds
- lagriamide: bioactivity: surfactant

See also: BGC0001646